MNXR200283: reaction in the MetaNetX namespace

Reaction: 2-oxoglutarate (MNXM1368744) + (E)-2-Butenyl-4-methyl-threonine (MNXM31446) = (3R,4R,6E)-3-hydroxy-4-methyl-2-oxooct-6-enoate (MNXM1560013) + L-glutamate (MNXM741173)
Mass and charge balanced.
Compounds:
- 2-oxoglutarate (MNXM1368744; chebi:16810), C5H4O5, charge -2, SMILES O=C([O-])CCC(=O)C(=O)[O-]
- (E)-2-Butenyl-4-methyl-threonine (MNXM31446; chebi:29458), C9H17NO3, charge 0, SMILES C/C=C/C[C@@H](C)[C@@H](O)[C@H](N)C(=O)O
- (3R,4R,6E)-3-hydroxy-4-methyl-2-oxooct-6-enoate (MNXM1560013; metacycM:CPD-26321), C9H13O4, charge -1, SMILES C/C=C/C[C@@H](C)[C@@H](O)C(=O)C(=O)[O-]
- L-glutamate (MNXM741173; chebi:29985), C5H8NO4, charge -1, SMILES [NH3+][C@@H](CCC(=O)[O-])C(=O)[O-]
EC numbers: 2.6.1

The same reaction in each source database:
- MetaCyc RXN-23781: (4R)-4-[(E)-2-butenyl]-4-methyl-L-threonine + 2-oxoglutarate <=> (3R,4R,6E)-3-hydroxy-4-methyl-2-oxooct-6-enoate + L-glutamate
